MNXR111571: malonyl-CoA:caffeoyl-CoA malonyltransferase (cyclizing)

Reaction: 3 malonyl-CoA + (E)-caffeoyl-CoA + 3 H(+) = trans-2',3,4,4',6'-pentahydroxychalcone + 3 CO2 + 4 CoA
Mass and charge balanced.
Compounds:
- malonyl-CoA (MNXM1106093; chebi:57384), C24H33N7O19P3S, charge -5, SMILES CC(C)(COP(=O)([O-])OP(=O)([O-])OC[C@H]1O[C@@H](N2C=NC3=C2N=CN=C3N)[C@H](O)[C@@H]1OP(=O)([O-])[O-])[C@@H](O)C(=O)NCCC(=O)NCCSC(=O)CC(=O)[O-]
- (E)-caffeoyl-CoA (MNXM1369521; chebi:87136), C30H38N7O19P3S, charge -4, SMILES CC(C)(COP(=O)([O-])OP(=O)([O-])OC[C@H]1O[C@@H](N2C=NC3=C2N=CN=C3N)[C@H](O)[C@@H]1OP(=O)([O-])[O-])[C@@H](O)C(=O)NCCC(=O)NCCSC(=O)/C=C/C1=CC=C(O)C(O)=C1
- H(+) (MNXM1; mnx:PROTON), H, charge 1, SMILES [H+]
- trans-2',3,4,4',6'-pentahydroxychalcone (MNXM1371364; chebi:48967), C15H12O6, charge 0, SMILES O=C(/C=C/C1=CC=C(O)C(O)=C1)C1=C(O)C=C(O)C=C1O
- CO2 (MNXM13; chebi:16526), CO2, charge 0, SMILES O=C=O
- CoA (MNXM727276; chebi:57287), C21H32N7O16P3S, charge -4, SMILES CC(C)(COP(=O)([O-])OP(=O)([O-])OC[C@H]1O[C@@H](N2C=NC3=C2N=CN=C3N)[C@H](O)[C@@H]1OP(=O)([O-])[O-])[C@@H](O)C(=O)NCCC(=O)NCCS
EC numbers: 2.3.1.74 (chalcone synthase)

The same reaction in each source database:
- KEGG R07988 (malonyl-CoA:caffeoyl-CoA malonyltransferase (cyclizing)): Caffeoyl-CoA + 3 Malonyl-CoA <=> Eriodictyol chalcone + 4 CoA + 3 CO2
- ModelSEED rxn07778 (malonyl-CoA:caffeoyl-CoA malonyltransferase (cyclizing); R07988): 2 H+ + 3 Malonyl-CoA + Caffeoyl-CoA = 4 CoA + 3 CO2 + Eriodictyol chalcone
